Peripheral Blood Transcriptome Identifies the Presence and Extent of Disease in Idiopathic Pulmonary Fibrosis
The Peripheral Blood Transcriptome Identifies the Presence and Extent of Disease in Idiopathic Pulmonary Fibrosis. Ivana V. Yang, et al. PLoS One. 2012;7(6):e37708. PMC3382229, F5

Solid lines (direct relationship); Dashed lines (indirect relationship).

Candidate Homo sapiens genes, from OCR of the figure and alias matching: DEFA6, DEFA3, DEFA1, DEFA5, MMP7, DEFA4
